EIF5 (eukaryotic translation initiation factor 5)
Signalling relations curated in SPIKE. Organism: Homo sapiens.

Upstream: CK2 activates (+) EIF5 by phosphorylation [Homma 2008, PMID 18649047]
Interacts with: IKBKE (Y2H) [PMID 17145710]; EIF1AX (IP) [PMID 10982835, 16189514]; EIF2S2 (IP) [PMID 16189514]; EIF3G (IP) [PMID 16189514]